A drug

Properties
- Formula: C23H30N12O8S2
- Exact mass: 666.1751
- Mol weight: 666.70

Efficacy
- Antibacterial, Cell wall biosynthesis inhibitor

Targets
- penicillin binding protein

Pathways of the targets
- Peptidoglycan biosynthesis (ko00550)

Interactions
- Drug interaction

Class
- Antibacterial
- DG01710  beta-Lactam antibiotic
- DG01714  Cephalosporin skeleton group
- DG01488  Cephem
- DG01804  Oxyimino beta-lactam

This drug is Ceftolozane (USAN).
KEGG drug D10097

Classification
- Drug groups > Antibacterial > DG01710  beta-Lactam antibiotic > DG01714  Cephalosporin skeleton group > DG01488  Cephem > DG01210  Ceftolozane
- Drug groups > Antibacterial > DG01804  Oxyimino beta-lactam > DG01210  Ceftolozane
- Antimicrobials > Antibacterials > Cell wall biosynthesis inhibitor, beta-lactam > Other cephalosporin

Comment
- beta-Lactam, Cephalosporin
- Chemical structure group: DG01210

Cross-references
- CAS: 689293-68-3
- PubChem: 135626815
- LigandBox: D10097
